Synthetic biology promotes the capture of CO2 to produce fatty acid derivatives in microbial cell factories
Synthetic biology promotes the capture of CO2 to produce fatty acid derivatives in microbial cell factories. Xiaofang Liu, et al. Bioresour Bioprocess. 2022 Dec;9(1):124. PMC10992411, F4

Schematic diagram of the construction of a microbial metabolic pathway for the production of fatty acids. Two arrows represent multiple steps

Possible Homo sapiens genes, matched automatically to the figure's text: F11, PTCRA, BRCA2, FANCD2, PSEN1, GNAS, FADD, ACP3
